Caption: The core PYR/PYL —| PP2C —| SnRK2 signaling pathway. In the absence of ABA, PP2C activity is high, and the PP2Cs prevent accumulation of phosphorylated SnRK2 kinases by directly dephosphorylating them. In the presence of ABA, PYR/PYL proteins bind to and inhibit PP2Cs, which leads to the accumulation of phosphorylated and active SnRK2s, possibly by auto-phosphorylation, however this is not currently clear. Once activated by phosphorylation, the SnRK2s can then directly phosphorylate downstream targets, such as the ABFs, SLAC, KAT1, and probably other proteins. Phosphorylation of ABFs is necessary for their ability to activate transcription. OST1 stimulates SLAC channel activity in Xenopus experiments and has been hypothesized to inhibit KAT1 channel activity.
Paper: Structural and Functional Insights into Core ABA Signaling. Joshua J. Weiner, et al. Curr Opin Plant Biol. ;13(5):495-502. PMC2971662, F4
Pathway figure: The core PYR/PYL —| PP2C —| SnRK2 signaling pathway
